Regulated entity: WWP2
Type: protein
Organism: Homo sapiens
Identifier: O00308
Protein name: NEDD4-like E3 ubiquitin-protein ligase WWP2

Curated causal relations that act on it:
TNK2 (Activated CDC42 kinase 1) up-regulates the activity of WWP2 by phosphorylation.
  Evidence (PMID 36773333; Homo sapiens): ACK1 phosphorylates WWP2 at the 2, 3-linker and partially activates the ubiquitination ligase activity. Activation of E3 ubiquitin ligase WWP2 by non-receptor tyrosine kinase ACK1.

Ub:E2 (complex: E2 conjugating enzyme, Ubiquitin) up-regulates the activity of WWP2 by ubiquitination.
  Evidence (PMID 34199813; Homo sapiens): The ubiquitination process is mediated sequentially by three classes of enzymes consisting of a Ub-activating enzyme E1, a Ub-conjugating enzyme E2, and a Ub ligase E3. Ub is first activated by E1 in an adenosine 5′-triphosphate (ATP)-dependent manner t